Possible Homo sapiens genes, matched automatically to the figure's text: ARF3

Caption: A genetic model illustrating the role of the ARF3-PALM1 module in dissected leaf development in M. truncatula. The MYB domain protein PHAN negatively regulates transcription of ARF3 and the trans-acting short interfering RNA, tasiR-ARF, whose biogenesis is dependent on the AGO7-SDS6-DCL4-miRNA390 pathway, negatively regulates the transcript level of ARF3. ARF3 in turn negatively regulate the expression of PALM1, a negative regulator of the Medicago LEAFY ortholog, SGL1, which is required for the initiation of lateral leaflets in M. truncatula. A fine-tuned expression of PALM1 and SGL1 is crucial for the development of trifoliate leaves in M. truncatula. NAM/CUC2, whose expression is repressed directly or indirectly by PALM1, is required for the initiation of proximal lateral leaflets (LLp) in the palm1 mutant. Solid and dashed lines denote confirmed and unconfirmed molecular interactions, respectively. LLd, distal lateral leaflets.
Paper: AUXIN RESPONSE FACTOR3 Regulates Compound Leaf Patterning by Directly Repressing PALMATE-LIKE PENTAFOLIATA1 Expression in Medicago truncatula. Jianling Peng, et al. Front Plant Sci. 2017;8:1630. PMC5611443, F9
Pathway figure: A genetic model illustrating the role of the ARF3-PALM1 module in dissected leaf development in M
